A drug

Properties
* Formula: C5H10HgO3
* Exact mass: 315.0302
* Mol weight: 318.72

Efficacy
* Radioactive agent

This drug is Merisoprol acetate Hg 197 (USAN).
KEGG drug D04938

Cross-references
* CAS: 24359-51-1
* PubChem: 47206687
